# MW33 Drug Metabolism (SMP0130167)

Organism: Homo sapiens
Category: Metabolite Pathway / Metabolic

## Compounds and other labels in the diagram
Amino acids; Protein